Pathway figure: Schematic diagram summarizing the proposed effects of MET on endometrial carcinoma cells under normal and high glucose conditions
Paper: Metformin regulation of progesterone receptor isoform-B expression in human endometrial cancer cells is glucose-dependent. Sofia Jade U. Saguyod, et al. Oncol Lett. 2020 Nov;20(5):249. PMC7509689, F9

Caption: Schematic diagram summarizing the proposed effects of MET on endometrial carcinoma cells under normal and high glucose conditions. Pathways () and () are influenced by MET under normal but not high glucose conditions. The MET-induced increase of PGR-B transcript levels is lost in Ishikawa cells under normal or high glucose conditions when KLF9 expression is reduced via pathway (); instead, induction of PGR-A transcript levels is observed. Pathway () depicts MET-mediated inhibition of PGR-A expression in response to MPA administration under high glucose. Induction of PGR-B expression by MET is mediated by AMP-activated protein kinase and other yet unknown pathways (). Lines with an arrowhead and with a blocked bar represent pathway promotion and inhibition, respectively. MET, metformin; E2, 17β-estradiol; PGR, progesterone receptor; MPA, MPA, medroxyprogesterone acetate; siKLF9, siRNAtargeting Krüppel-like factor 9.
